MNXR112056: R08513

Reaction: dopamine (MNXM205) = Anhalonidine (MNXM7069)
Not balanced or not checked.
Compounds:
- dopamine (MNXM205; chebi:59905), C8H12NO2, charge 1, SMILES [NH3+]CCC1=CC=C(O)C(O)=C1
- Anhalonidine (MNXM7069; chebi:80669), C12H17NO3, charge 0, SMILES COC1=C(OC)C(O)=C2C(=C1)CCNC2C

The same reaction in each source database:
- KEGG R08513: Dopamine <=> Anhalonidine
- ModelSEED rxn12156 (R08513): Dopamine = Anhalonidine
